Pathway figure: Effect of SS-31 supplementation on metabolome in aged oocytes
Paper: SS-31 improves the quality of maternally aged oocytes by ameliorating mitochondrial function and metabolism. Dongsheng Xiong, et al. J Ovarian Res. 2026;19(NA). PMC12930897, F6
Text mining of the figure suggests these Homo sapiens genes: VIP, LAP3, PEPD, CAD

Caption: Effect of SS-31 supplementation on metabolome in aged oocytes. A Orthogonal partial least squares discriminant analysis (OPLS-DA) of oocytes from aged mice. Red circles represent samples from aged oocytes (n = 7), and green circles represent samples from SS-31 + aged oocytes (n = 6). B Volcano plot showing differential metabolites in SS-31 + aged oocytes compared with aged ones. C KEGG enrichment analysis of differential metabolites in SS-31 + aged oocytes compared with aged ones. D Heatmap illustration showing differential metabolites in the Beta-alanine metabolism pathway in SS-31 + aged oocytes compared with aged ones. E Heatmap illustration showing differential metabolites in the arginine and proline metabolism pathway in SS-31 + aged oocytes compared with aged ones. F Violin plot displayed levels of Spermidine, D-glucose, deoxyribose and Glutathione in SS-31 + aged oocytes compared with aged ones. G HMDB Primary pathways analysis displays that SS-31 treatment promote Glutathione metabolism. Compared with the aged group, red indicates that the metabolite content is significantly up-regulated in the SS-31 + aged group, whereas blue indicates that the metabolite content is significantly down-regulated in the SS-31 + aged group
